MNXR196965: reaction in the MetaNetX namespace

Reaction: S-adenosyl-L-homocysteine (MNXM1102167) + norbikaverin (MNXM1368598) = S-adenosyl-L-methionine (MNXM1363767) + 6-hydroxy-norbikaverin (MNXM1368583)
Mass and charge balanced.
EC numbers: 2.1.1

The same reaction in each source database:
- MetaCyc RXN-16887: S-adenosyl-L-methionine + 6-hydroxy-norbikaverin => norbikaverin + S-adenosyl-L-homocysteine
